Ortholog: thioredoxin-disulfide reductase (factor 420-dependent)
KEGG ortholog K28388
EC: 1.8.98.8
